An enzyme class
Reactions measured:
- FAD + 2-Methylpropanoyl-CoA <-> FADH2 + 2-Methylprop-2-enoyl-CoA
- FAD + 2-Methylbutanoyl-CoA <-> FADH2 + 2-Methylbut-2-enoyl-CoA
- 2-Methylbutanoyl-CoA + Acceptor <-> Reduced acceptor + 2-Methylbut-2-enoyl-CoA
- Electron-transferring flavoprotein + (S)-2-Methylbutanoyl-CoA <-> 2-Methylbut-2-enoyl-CoA + Reduced electron-transferring flavoprotein

EC 1.3.99.12, 2-methylacyl-CoA dehydrogenase (SABIO-RK enzyme)
Other names: 2-methylbutanoyl-CoA:acceptor oxidoreductase; branched-chain acyl-CoA dehydrogenase; 2-methyl branched chain acyl-CoA dehydrogenase; 2-methylbutanoyl-CoA:(acceptor) oxidoreductase
Class: Oxidoreductases > Acting on the CH-CH group of donors > With other acceptors